SOD1 (SGD:S000003865)
GO-CAM causal activity model. Organism: Saccharomyces cerevisiae S288C.

Annotated activities:
- SOD1 acts in protein stabilization [mutant phenotype: PMID 23332757]
- SOD1 acts in fungal-type cell wall organization [mutant phenotype: PMID 20176017]
- SOD1 acts in negative regulation of cellular respiration [mutant phenotype: PMID 23332757]
- SOD1 acts in intracellular copper ion homeostasis [mutant phenotype: PMID 8530401]
- SOD1 acts in intracellular zinc ion homeostasis [mutant phenotype: PMID 11581253]
- SOD1 acts in superoxide metabolic process [mutant phenotype: PMID 3290902]
- SOD1 acts in positive regulation of transcription by RNA polymerase II (part of cellular response to oxidative stress) [mutant phenotype: PMID 24647101]
- SOD1 has superoxide dismutase activity [direct assay: PMID 3290902]
- SOD1 has zinc ion binding [automatically integrated combinatorial: PMID 30358795]
Other statements:
- SOD1 (located in cytosol) [direct assay: PMID 11500508]
- SOD1 (located in mitochondrial intermembrane space) [direct assay: PMID 11500508]
- SOD1 (located in mitochondrion) [high throughput direct assay: PMID 16823961]
- SOD1 (located in nucleus) [direct assay: PMID 18977757]
- SOD1 (located in nucleus) [direct assay: PMID 24647101]